# cycloisomaltooligosaccharide glucanotransferase
EC 2.4.1.248
Class: Transferases > Glycosyltransferases > Hexosyltransferases
Systematic name: (1->6)-alpha-D-glucan:(1->6)-alpha-D-glucan 6-alpha-D-[1->6alpha-D-glucano]-transferase (cyclizing)

## Reaction
* cyclizes part of a (1->6)-alpha-D-glucan chain by formation of a (1->6)-alpha-D-glucosidic bond

## Comment
* Specific for (1->6)-alpha-D-glucans (dextrans) and, unlike cyclomaltodextrin glucanotransferase (EC 2.4.1.19), without activity towards (1->4)-alpha-D-glucans, such as amylose. It also has no activity on oligosaccharides, such as amylopectin and pullulan, containing (1->6)-alpha-D-glucosidic linkages at branch points. The enzyme from Bacillus circulans T-3040 has been shown to form cycloisomalto-oligosaccharides of three sizes (7, 8 and 9 glucose units). It will also catalyse the disproportionation of two isomalto-oligosaccharides molecules to yield a series of isomalto-oligosachharides and the addition of D-glucose to cycloisomalto-oligosaccharides with ring opening to form isomalto-oligosaccharides.

## Orthologs
* cycloisomaltooligosaccharide glucanotransferase (K21353)

## History
* EC 2.4.1.248 created 2009

## References
* Oguma T Horiuchi T and Kobayashi M. Novel Cyclic dextrins, Cycloisomaltooligosaccharides, from Bacillus sp. T-3040 culture. Biosci Biotech Biochem 57:1225-1227 (1993)
* Oguma T et al. Purification and properties of a novel enzyme from Bacillus spp. T-3040, which catalyzes the conversion of dextran to cyclic isomaltooligosaccharides. FEBS Lett 345:135-8 (1994) PMID:7515357
* Yamamoto T et al. Identification of catalytic amino acids of cyclodextran glucanotransferase from Bacillus circulans T-3040. Biosci Biotechnol Biochem 70:1947-53 (2006) PMID:16926507
